Pathway figure: Endoplasmic Reticulum and the Unfolded Protein Response: Dynamics and Metabolic Integration
Paper: Endoplasmic Reticulum and the Unfolded Protein Response: Dynamics and Metabolic Integration. Roberto Bravo, et al. Int Rev Cell Mol Biol. ;301:215-290. PMC3666557, Fig 5.2
Candidate Homo sapiens genes, from OCR of the figure and alias matching: ATF6, ATF4, EIF2A

Caption: Upper panel: In resting conditions, the stress sensors IRE1 and PERK and ATF6 interact with Bip/GRP78. Accumulation of misfolded proteins in the ER lumen separates the chaperone from each sensor. IRE1α and PERK activation involves oligomerization and transphosphorylation of their cytosolic effector region. ATF6 activation, on the other hand, requires its transport to the Golgi, where it is sequentially cleaved by S1P and S2P. A recent model for IRE1α activation, involves an initial dissociation of BiP/GRP78 that drives sensor oligomerization, while subsequent binding to unfolded proteins leads to activation. Lower panel: The signaling engaged by the three sensors activates several transcription factors (XBP1, ATF4, p50ATF6, NF-κ B, CHOP) and protein kinases (JNK, AKT), leading to the establishment of a genetic program termed unfolded protein response. This adaptive response involves chaperone induction, activation of degradation pathways like the proteasome and autophagy, ER expansion and increased antioxidant defense. Also, the PERK pathway inhibits general mRNA translation, through eIF2α phosphorylation. If the cell does not reduce the mis-folded protein overload, apoptosis is triggered.
